Curated chemical-gene interactions, Comparative Toxicogenomics Database
Organism: Homo sapiens

The compound results in decreased expression of protein:
- SLC10A1 (PMID 25550158)
- STAT1 (PMID 16007204)

The compound results in increased expression of mRNA:
- BCO1 (PMID 16186334)

The compound results in increased expression of protein:
- BCO1 (PMID 16186334)

The compound binds to protein:
- PPARD (PMID 17290005)

The compound results in decreased activity of protein:
- RARA (PMID 17290005)

The compound results in decreased expression of mRNA:
- SLC10A1 (PMID 25550158)

Interactions in context:
- the compound inhibits the reaction [Tretinoin promotes the reaction [CPG-oligonucleotide results in increased expression of CCND3 protein]] (PMID 17209053)
- the compound inhibits the reaction [Tretinoin promotes the reaction [Tetradecanoylphorbol Acetate results in increased expression of CCNE1 protein]] (PMID 12421932)
- the compound inhibits the reaction [Am 580 results in increased expression of CD1D mRNA] (PMID 17392484)
- the compound inhibits the reaction [Tretinoin results in increased expression of CD1D mRNA] (PMID 17392484)
- the compound inhibits the reaction [Tretinoin promotes the reaction [Tetradecanoylphorbol Acetate results in decreased expression of CDKN1B protein]] (PMID 12421932)
- the compound inhibits the reaction [4-(5,6,7,8-tetrahydro-5,5,8,8-tetramethyl-2-anthracenyl)benzoic acid results in increased expression of CYP26A1 mRNA] (PMID 10953040)
- the compound inhibits the reaction [Am 580 results in increased expression of CYP26A1 mRNA] (PMID 10953040)
- the compound inhibits the reaction [IFNG protein promotes the reaction [Tretinoin results in increased expression of MUC4 protein]] (PMID 16007204)
- the compound inhibits the reaction [IFNG protein results in increased expression of MUC4 protein] (PMID 16007204)
- the compound inhibits the reaction [Tretinoin results in decreased secretion of IFNG protein] (PMID 16872382)
- the compound inhibits the reaction [Am 580 results in increased expression of IFNGR1 protein] (PMID 16085646)
- the compound inhibits the reaction [Tretinoin results in increased secretion of IL10 protein] (PMID 16872382)
- the compound inhibits the reaction [Tretinoin results in decreased secretion of [IL12A protein binds to IL12B protein]] (PMID 16872382)
- the compound inhibits the reaction [Tretinoin results in increased secretion of IL4 protein] (PMID 16872382)
- [Dexamethasone co-treated with INS protein co-treated with the compound] results in increased expression of PPARG protein (PMID 17290005)
- the compound inhibits the reaction [Am 580 results in increased expression of IRF1 protein] (PMID 16085646, 16636311)
- the compound inhibits the reaction [Tretinoin results in increased expression of IRF1 protein] (PMID 16085646, 16636311)
- the compound inhibits the reaction [Tretinoin results in increased expression of MUC4 protein] (PMID 16007204)
- the compound inhibits the reaction [Am 580 results in increased expression of OAS2 mRNA] (PMID 16636311)
- the compound inhibits the reaction [Tretinoin results in increased expression of OAS2 mRNA] (PMID 16636311)
- the compound inhibits the reaction [Retinoids results in increased expression of PLAT] (PMID 7556191)
- the compound inhibits the reaction [GW 2433 binds to PPARD protein] (PMID 17290005)
- the compound binds to and results in increased activity of PPARG protein (PMID 17290005)
- the compound inhibits the reaction [Pioglitazone results in increased activity of PPARG protein] (PMID 17290005)
- the compound inhibits the reaction [Rosiglitazone binds to PPARG protein] (PMID 17290005)
- Am 580 inhibits the reaction [the compound results in decreased activity of RARA protein] (PMID 17290005)
- RARA protein results in increased susceptibility to the compound (PMID 25550158)
- the compound binds to and results in decreased activity of RARA protein (PMID 10779427, 7556191)
- the compound inhibits the reaction [[RARA protein co-treated with RXRA protein] results in increased expression of SLC10A1 mRNA] (PMID 25550158)
- the compound inhibits the reaction [Tretinoin results in increased expression of RARA mRNA] (PMID 17216566)
- the compound inhibits the reaction [[RARB protein co-treated with RXRA protein] results in increased expression of SLC10A1 mRNA] (PMID 25550158)
- the compound inhibits the reaction [[RARG protein co-treated with RXRA protein] results in increased expression of SLC10A1 mRNA] (PMID 25550158)
- the compound inhibits the reaction [Tretinoin promotes the reaction [Tetradecanoylphorbol Acetate results in increased phosphorylation of RB1 protein]] (PMID 12421932)
- SLC10A1 protein results in increased susceptibility to the compound (PMID 25550158)
- the compound inhibits the reaction [Am 580 results in increased phosphorylation of and results in increased activity of STAT1 protein] (PMID 16085646)
- the compound inhibits the reaction [Tretinoin results in increased phosphorylation of and results in increased activity of STAT1 protein] (PMID 16085646)

Effects on cell and tissue processes:
- the compound inhibits the reaction [Tretinoin results in decreased apoptotic process], in T-Lymphocytes, Cells, Cultured (PMID 14978018)
- the compound inhibits the reaction [Tretinoin results in increased apoptotic process], in Lymphoid Tissue, Cell Line, Tumor (PMID 20507312)
- the compound inhibits the reaction [Tretinoin results in increased apoptotic process], in B-Lymphocytes, Tumor Cells, Cultured (PMID 9342185)
- the compound inhibits the reaction [Tretinoin results in decreased cell cycle], in Lymphoid Tissue, Cell Line, Tumor (PMID 20507312)
- the compound inhibits the reaction [Tretinoin promotes the reaction [CPG-oligonucleotide results in increased cell differentiation]], in Plasma Cells (PMID 17209053)
- the compound inhibits the reaction [Tretinoin promotes the reaction [CPG-oligonucleotide results in increased cell population proliferation]], in B-Lymphocytes, Cells, Cultured (PMID 17209053)
- the compound inhibits the reaction [Tretinoin promotes the reaction [Tetradecanoylphorbol Acetate results in increased cell population proliferation]], in T-Lymphocytes, Cells, Cultured (PMID 12421932)
- the compound inhibits the reaction [Tretinoin results in decreased cell population proliferation], in B-Lymphocytes, Tumor Cells, Cultured (PMID 9342185)
- the compound inhibits the reaction [2-bromopalmitate promotes the reaction [Tretinoin results in increased granulocyte differentiation]], in Blood, Cell Line, Tumor (PMID 30076181)
- the compound inhibits the reaction [Tretinoin results in increased granulocyte differentiation], in Blood, Cell Line, Tumor (PMID 30076181)
- the compound inhibits the reaction [4-(2-(5,6,7,8-tetrahydro-5,5,8,8-tetramethyl-2-naphthalenyl)-1-propenyl)benzoic acid results in decreased L-cystine transport], in Induced Pluripotent Stem Cells, Cells, Cultured (PMID 28746836)
- the compound inhibits the reaction [[4-(2-(5,6,7,8-tetrahydro-5,5,8,8-tetramethyl-2-naphthalenyl)-1-propenyl)benzoic acid results in decreased L-cystine transport] which results in decreased import of Cystine], in Induced Pluripotent Stem Cells, Cells, Cultured (PMID 28746836)
- the compound inhibits the reaction [[[4-(2-(5,6,7,8-tetrahydro-5,5,8,8-tetramethyl-2-naphthalenyl)-1-propenyl)benzoic acid results in decreased L-cystine transport] which results in decreased import of Cystine] which results in increased abundance of Cystine], in Induced Pluripotent Stem Cells, Extracellular Fluid (PMID 28746836)
- the compound inhibits the reaction [Acitretin results in decreased L-cystine transport], in Induced Pluripotent Stem Cells, Cells, Cultured (PMID 28746836)
- the compound inhibits the reaction [[Acitretin results in decreased L-cystine transport] which results in decreased import of Cystine], in Induced Pluripotent Stem Cells, Cells, Cultured (PMID 28746836)
- the compound inhibits the reaction [[[Acitretin results in decreased L-cystine transport] which results in decreased import of Cystine] which results in increased abundance of Cystine], in Induced Pluripotent Stem Cells, Extracellular Fluid (PMID 28746836)
- the compound inhibits the reaction [Alitretinoin results in decreased L-cystine transport], in Induced Pluripotent Stem Cells, Cells, Cultured (PMID 28746836)
- the compound inhibits the reaction [[Alitretinoin results in decreased L-cystine transport] which results in decreased import of Cystine], in Induced Pluripotent Stem Cells, Cells, Cultured (PMID 28746836)
- the compound inhibits the reaction [[[Alitretinoin results in decreased L-cystine transport] which results in decreased import of Cystine] which results in increased abundance of Cystine], in Induced Pluripotent Stem Cells, Extracellular Fluid (PMID 28746836)
- the compound inhibits the reaction [Isotretinoin results in decreased L-cystine transport], in Induced Pluripotent Stem Cells, Cells, Cultured (PMID 28746836)
- the compound inhibits the reaction [[Isotretinoin results in decreased L-cystine transport] which results in decreased import of Cystine], in Induced Pluripotent Stem Cells, Cells, Cultured (PMID 28746836)
- the compound inhibits the reaction [[[Isotretinoin results in decreased L-cystine transport] which results in decreased import of Cystine] which results in increased abundance of Cystine], in Induced Pluripotent Stem Cells, Extracellular Fluid (PMID 28746836)
- the compound inhibits the reaction [Tretinoin results in decreased L-cystine transport], in Induced Pluripotent Stem Cells, Cells, Cultured (PMID 28746836)
- the compound inhibits the reaction [[Tretinoin results in decreased L-cystine transport] which results in decreased import of Cystine], in Induced Pluripotent Stem Cells, Cells, Cultured (PMID 28746836)
- the compound inhibits the reaction [[[Tretinoin results in decreased L-cystine transport] which results in decreased import of Cystine] which results in increased abundance of Cystine], in Induced Pluripotent Stem Cells, Extracellular Fluid (PMID 28746836)
- the compound inhibits the reaction [Tretinoin results in decreased L-glutamate transmembrane transport], in Induced Pluripotent Stem Cells, Cells, Cultured (PMID 28746836)
- the compound inhibits the reaction [[Tretinoin results in decreased L-glutamate transmembrane transport] which results in decreased export of Amino Acids], in Induced Pluripotent Stem Cells, Cells, Cultured (PMID 28746836)
- the compound inhibits the reaction [[[Tretinoin results in decreased L-glutamate transmembrane transport] which results in decreased export of Amino Acids] which results in decreased abundance of Amino Acids], in Induced Pluripotent Stem Cells, Extracellular Fluid (PMID 28746836)
- the compound inhibits the reaction [Tretinoin promotes the reaction [Arsenic Trioxide results in increased positive regulation of cell death]], in Myeloid Progenitor Cells, Cell Line, Tumor (PMID 25003661)
- [Dexamethasone co-treated with INS protein co-treated with the compound] results in increased positive regulation of fat cell differentiation, in Adipocytes, Multipotent Stem Cells, Cell Line (PMID 17290005)

Compound: Ro 41-5253 (MeSH C084904)
